2-deoxy-D-ribose 1-phosphate degradation in Caenorhabditis elegans

Class: Carbohydrate degradation

Sub-pathway: D-glyceraldehyde 3-phosphate and acetaldehyde from 2-deoxy-alpha-D-ribose 1-phosphate
Step 2 of 2: Putative deoxyribose-phosphate aldolase, gene F09E5.3, UniProt Q19264, EC 4.1.2.4
  2-deoxy-D-ribose 5-phosphate = D-glyceraldehyde 3-phosphate + acetaldehyde [RHEA:12821]
